Published model iCB925: Glycine, serine, alanine, and threonine metabolism
Organism: an organism that the file does not name
2 reactions and 2 genes.
The model file names no subsystems; reactions are grouped by the subsystem or pathway that their identifiers have in BiGG, VMH, KEGG or MetaCyc, so a group may be only a fragment of its pathway.

1. GHMT2
   gly + h2o + mlthf → ser-L + thf  (cytoplasm)
   Genes: Cbei_1868

2. HSDx
   aspsa + h + nadh → hom-L + nad  (cytoplasm)
   Genes: Cbei_1551